15-Hydroxy-11 alpha,9 alpha-(epoxymethano)prosta-5,13-dienoic Acid
organism not stated, Comparative Toxicogenomics Database, MeSH D019796

Interactions in context:
- [AVP protein binds to and results in increased activity of AVPR1A protein] which results in decreased activity of 15-Hydroxy-11 alpha,9 alpha-(epoxymethano)prosta-5,13-dienoic Acid (PMID 1399968)
- [Vasotocin analog binds to and results in decreased activity of AVPR1A protein] inhibits the reaction [[AVP protein binds to and results in decreased activity of AVPR1A protein] which results in decreased activity of 15-Hydroxy-11 alpha,9 alpha-(epoxymethano)prosta-5,13-dienoic Acid] (PMID 1399968)
- [Vasotocin analog binds to and results in decreased activity of AVPR1A protein] inhibits the reaction [OXT protein affects the activity of 15-Hydroxy-11 alpha,9 alpha-(epoxymethano)prosta-5,13-dienoic Acid] (PMID 1399968)
- 15-Hydroxy-11 alpha,9 alpha-(epoxymethano)prosta-5,13-dienoic Acid binds to and results in increased activity of TBXA2R protein (PMID 14660035, 15130911, 17079160)

Effects on cell and tissue processes:
- 15-Hydroxy-11 alpha,9 alpha-(epoxymethano)prosta-5,13-dienoic Acid results in increased cell death, in Oligodendroglia, Stem Cells (PMID 15223069)
- AGT protein inhibits the reaction [15-Hydroxy-11 alpha,9 alpha-(epoxymethano)prosta-5,13-dienoic Acid results in increased vasoconstriction], in Coronary Vessels (PMID 15117835)
- [AVP protein binds to and results in increased activity of AVPR1A protein] inhibits the reaction [15-Hydroxy-11 alpha,9 alpha-(epoxymethano)prosta-5,13-dienoic Acid results in increased vasoconstriction], in Lung, Blood Vessels (PMID 1399968)
- [OXT protein binds to and results in increased activity of AVPR1A protein] inhibits the reaction [15-Hydroxy-11 alpha,9 alpha-(epoxymethano)prosta-5,13-dienoic Acid results in increased vasoconstriction], in Lung, Blood Vessels (PMID 1399968)
- PD 123319 inhibits the reaction [AGT protein inhibits the reaction [15-Hydroxy-11 alpha,9 alpha-(epoxymethano)prosta-5,13-dienoic Acid results in increased vasoconstriction]], in Coronary Vessels (PMID 15117835)
- [Vasotocin analog binds to and results in decreased activity of AVPR1A protein] inhibits the reaction [[AVP protein binds to and results in decreased activity of AVPR1A protein] inhibits the reaction [15-Hydroxy-11 alpha,9 alpha-(epoxymethano)prosta-5,13-dienoic Acid results in increased vasoconstriction]], in Lung, Blood Vessels (PMID 1399968)
- [Vasotocin analog binds to and results in decreased activity of AVPR1A protein] inhibits the reaction [OXT protein inhibits the reaction [15-Hydroxy-11 alpha,9 alpha-(epoxymethano)prosta-5,13-dienoic Acid results in increased vasoconstriction]], in Lung, Blood Vessels (PMID 1399968)
- [15-Hydroxy-11 alpha,9 alpha-(epoxymethano)prosta-5,13-dienoic Acid co-treated with EDN1 protein] results in increased vasodilation, in Lung, Blood Vessels (PMID 8864526)
- [15-Hydroxy-11 alpha,9 alpha-(epoxymethano)prosta-5,13-dienoic Acid co-treated with EDN3 protein] results in increased vasodilation, in Lung, Blood Vessels (PMID 8864526)
- 15-Hydroxy-11 alpha,9 alpha-(epoxymethano)prosta-5,13-dienoic Acid inhibits the reaction [KNG1 protein alternative form results in increased vasodilation], in Lung, Blood Vessels (PMID 8456993)
- Bosentan inhibits the reaction [[15-Hydroxy-11 alpha,9 alpha-(epoxymethano)prosta-5,13-dienoic Acid co-treated with EDN1 protein] results in increased vasodilation], in Lung, Blood Vessels (PMID 8864526)
- Indomethacin inhibits the reaction [[15-Hydroxy-11 alpha,9 alpha-(epoxymethano)prosta-5,13-dienoic Acid co-treated with EDN1 protein] results in increased vasodilation], in Lung, Blood Vessels (PMID 8864526)
